Curated chemical-gene interactions, Comparative Toxicogenomics Database
Organism: Danio rerio

Effects on cell and tissue processes:
- [2,4,6-trimethyl-N-((3'-(methylsulfonyl)-4-biphenylyl)methyl)-N-((5-(trifluoromethyl)-2-furanyl)methyl)benzenesulfonamide co-treated with the compound co-treated with T 0070907] inhibits the reaction [tributyltin results in increased positive regulation of sequestering of triglyceride], in Adipose Tissue, White (PMID 26812627)

Compound: LG 100754 (MeSH C101596)
